Pathway figure: HD profoundly alters the striatum and MSNs in both patients and mouse models, upper panel
Paper: D1R- and D2R-Medium-Sized Spiny Neurons Diversity: Insights Into Striatal Vulnerability to Huntington’s Disease Mutation. Guendalina Bergonzoni, et al. Front Cell Neurosci. 2021;15:628010. PMC7902492, F1

Caption: HD profoundly alters the striatum and MSNs in both patients and mouse models, upper panel. (A) Schematic representation of HD patient brain. At the early stage of the disease (grade 1–2), patients already manifest mild brain atrophy and astrogliosis (; ). MSNs undergo proliferative expansion and show increased number and size of spines (). At the molecular level, a reduction of synaptic proteins and alterations in gene transcription are detected (; ). These changes continue during advanced stages (grade 3–4), when brain atrophy becomes prominent (). MSNs undergo degenerative changes and spine loss, and mutant huntingtin aggregates can be detected within nuclei (; ; ). Altered energy metabolism and somatic instability of the CAG tract are detected (; ; ). (B) Knock-in HD mouse models (CAG > 80) faithfully recapitulate the human HD mutation and mimic several aspects of the human condition. At early age (<4 months), mice show mild brain atrophy () and diffuse accumulation of mutant huntingtin within MSNs nuclei (). At the molecular level, energy metabolism and transcription are altered (; ; ). Somatic instability is already detectable at this stage (). At later stages (>6 months), brain atrophy becomes more prominent and astrogliosis could be detected (; ; ). MSNs show reduced dendritic complexity and spine loss, and nuclear mutant huntingtin aggregates inclusions (; ). The molecular alterations proceed and somatic instability becomes particularly evident (). Specific pathways and phenotypes developed by D1R- and D2R-MSNs upon expression of mutant huntingtin, lower panel. (C,C′) Striatopallidal neurons (D2R-MSNs) are affected earlier than striatonigral ones (D1R-MSNs) by HD mutation (). (D,D′) Gene expression profiling on R6/2 mice revealed that neurotrophin pathway is specifically upregulated in D2R-MSNs, while mismatch repair (MMR) and synaptic functioning pathways seem to be altered in both MSNs subpopulations (). (E) In both R6/2 and zQ175 mice, oxidative phosphorylation (OXPHOS) downregulation observed in D2R cells contribute to mitochondrial dysfunction (), while (E′) OXPHOS genes are upregulated in D1R cells, possibly suggesting a homeostatic response (). (F) In mice and rat striatal cell cultures overexpressing mutant huntingtin, D2R stimulation enhances mutant huntingtin aggregation and mitochondrial dysfunction (; ). (F′) In HdhQ111 models, dopamine and glutamate synergistically enhance MSNs sensitivity to mutant huntingtin toxicity through D1R activation (). (G,G′) In 12 months old zQ175 KI mice, D1R neurons show proliferative expansion of the dendritic arborization and a significant reduction in the density of thin spines, while D2R neurons do not show significant differences (). (H,H′) In the same model, only D1R neurons exhibit reduced rheobase and action potential amplitude (arrows). Figure created with BioRender.com.
